Organisms with evidence: Bacillus subtilis subsp. subtilis str. 168, Escherichia coli str. K-12 substr. MG1655, Staphylococcus aureus, Bacillus spizizenii str. W23, Escherichia coli
Source: MetaCyc
The source copy stores no step order; order and directions below are inferred from shared metabolites.

Reactions in order:
1. UDP-N-acetyl-α-D-glucosamine + di-trans,octa-cis-undecaprenyl phosphate => N-acetyl-α-D-glucosaminyldiphospho-ditrans,octacis-undecaprenol + UMP (EC 2.7.8.33)
   enzyme: UDP-N-acetylglucosamine—undecaprenyl-phosphate N-acetylglucosaminephosphotransferase [Bacillus subtilis], encoded by tagO (BSU35530); inhibited by a tunicamycin; located in plasma membrane (sensu Gram-positive Bacteria)
   enzyme: UDP-N-acetylglucosamine—undecaprenyl-phosphate N-acetylglucosaminephosphotransferase [Escherichia coli], encoded by rfe (b3784); cofactors: Mg2+; activated by CHAPS; inhibited by a tunicamycin; located in inner membrane (sensu Gram-negative Bacteria), cell wall (sensu Gram-negative Bacteria)
   enzyme: UDP-N-acetylglucosamine—undecaprenyl-phosphate N-acetylglucosaminephosphotransferase [Staphylococcus aureus], encoded by tarO (X5EH87); inhibited by a tunicamycin
   enzyme: undecaprenyl-phosphate N-acetylglucosaminyl 1-phosphate transferase [Bacillus subtilis], encoded by tarO (Q3V4K4); inhibited by a tunicamycin
   enzyme: UDP-N-acetylglucosamine—undecaprenyl-phosphate N-acetylglucosaminephosphotransferase, gene not recorded
   enzyme: UDP-N-acetylglucosamine-undecaprenyl-phosphate N-acetylglucosaminephosphotransferase [Escherichia coli], encoded by wecA
2. dTDP-β-L-rhamnose + N-acetyl-α-D-glucosaminyldiphospho-ditrans,octacis-undecaprenol => beta-L-Rha-(1->4)-alpha-D-GlcNAc-PP-Und + dTDP + H+ (EC 2.4.1.-)
   enzyme: dTDP-L-rhamnose:alpha-D-GlcNAc-PP-Und beta-(1,4)-rhamnosyltransferase, gene not recorded
3. dTDP-β-L-rhamnose + beta-L-Rha-(1->4)-alpha-D-GlcNAc-PP-Und => alpha-L-Rha-(1->3)-beta-L-Rha-(1->4)-alpha-D-GlcNAc-PP-Und + dTDP + H+ (EC 2.4.1.-)
   enzyme: dTDP-L-rhamnose:beta-L-Rha-(1,4)-alpha-D-GlcNAc-PP-Und alpha(1,3)-rhamnosyltransferase, gene not recorded
4. dTDP-β-L-rhamnose + alpha-L-Rha-(1->3)-beta-L-Rha-(1->4)-alpha-D-GlcNAc-PP-Und => alpha-L-Rha-(1->2)-alpha-L-Rha-(1->3)-beta-L-Rha-(1->4)-alpha-D-GlcNAc-PP-Und + dTDP + H+ (EC 2.4.1.-)
   enzyme: dTDP-L-rhamnose:alpha-L-Rha-(1,3)-beta-L-Rha-(1,4)-alpha-D-GlcNAc-PP-Und alpha(1,2)-rhamnosyltransferase, gene not recorded
5. dTDP-3-acetamido-α-D-fucose + alpha-L-Rha-(1->2)-alpha-L-Rha-(1->3)-beta-L-Rha-(1->4)-alpha-D-GlcNAc-PP-Und => dTDP + alpha-D-Fuc3NAc-(1->2)-alpha-L-Rha-(1->2)-alpha-L-Rha-(1->3)-beta-L-Rha-(1->4)-alpha-D-GlcNAc-PP-Und + H+ (EC 2.4.1.-)
   enzyme: dTDP-Fuc3NAc:alpha-L-Rha-(1,2)-alpha-L-Rha-(1,3)-beta-L-Rha-(1,4)-alpha-D-GlcNAc-PP-Und alpha-(1,2)-Fuc3NAc-transferase, gene not recorded
6. alpha-D-Fuc3NAc-(1->2)-alpha-L-Rha-(1->2)-alpha-L-Rha-(1->3)-beta-L-Rha-(1->4)-alpha-D-GlcNAc-PP-Und + H+ [out] => alpha-D-Fuc3NAc-(1->2)-alpha-L-Rha-(1->2)-alpha-L-Rha-(1->3)-beta-L-Rha-(1->4)-alpha-D-GlcNAc-PP-Und [out] + H+
   enzyme: Escherichia coli O:2 antigen repeat unit flippase, gene not recorded
7. 2 alpha-D-Fuc3NAc-(1->2)-alpha-L-Rha-(1->2)-alpha-L-Rha-(1->3)-beta-L-Rha-(1->4)-alpha-D-GlcNAc-PP-Und => Escherichia coli serotype O:2 O antigen + di-trans,octa-cis-undecaprenyl diphosphate + H+ (EC 2.4.99.-)
   enzyme: Escherichia coli O:2 antigen polymerase, gene not recorded
   follows step 5

Genes (4): tagO, rfe, tarO, wecA

This is the pathway Escherichia coli serotype O:2 O antigen biosynthesis

Identifier: PWY-8251
Pathway class: O-Antigen Biosynthesis
Expected taxonomic range: Gammaproteobacteria
